bretylium
Rattus norvegicus, Comparative Toxicogenomics Database, MeSH C045166

Effects on cell and tissue processes:
- bretylium affects the reaction [Cnidarian Venoms results in increased regulation of blood pressure], in Arteries (PMID 4396129)
- Amphetamine inhibits the reaction [bretylium results in decreased vasoconstriction], in Mesentery (PMID 5441791)
- bretylium inhibits the reaction [Dinoprostone promotes the reaction [Methoxamine results in increased vasoconstriction]], in Mesenteric Arteries (PMID 7470747)
- bretylium inhibits the reaction [Dinoprostone promotes the reaction [Norepinephrine results in increased vasoconstriction]], in Mesenteric Arteries (PMID 7470747)
- bretylium inhibits the reaction [Dinoprost promotes the reaction [Methoxamine results in increased vasoconstriction]], in Mesenteric Arteries (PMID 7470747)
- bretylium inhibits the reaction [Dinoprost promotes the reaction [Norepinephrine results in increased vasoconstriction]], in Mesenteric Arteries (PMID 7470747)
- bretylium results in decreased vasoconstriction, in Mesentery (PMID 5441791)
